Pathway: 7-cyano-7-deazaguanine biosynthesis
Organism: Streptococcus thermophilus (strain ATCC BAA-491 / LMD-9)

Class: Purine metabolism

Member: 7-cyano-7-deazaguanine synthase, gene queC (STER_0869), UniProt Q03L16, EC 6.3.4.20
  7-carboxy-7-carbaguanine + NH4(+) + 2 ATP => 7-cyano-7-carbaguanine + 2 AMP + 2 diphosphate + 2 H(+) [RHEA:27982]
  7-carboxy-7-carbaguanine + ATP + H(+) => 7-carboxyadenylyl-7-carbaguanine + diphosphate [RHEA:85175]
  7-carboxyadenylyl-7-carbaguanine + NH4(+) => 7-amido-7-carbaguanine + AMP + 2 H(+) [RHEA:85179]
  7-amido-7-carbaguanine + ATP => 7-iminomethyladenylyl-7-carbaguanine + diphosphate [RHEA:85183]
  7-iminomethyladenylyl-7-carbaguanine => 7-cyano-7-carbaguanine + AMP + H(+) [RHEA:85187]
  Cofactors: Zn(2+)
  Evidence for the pathway: by sequence model
